DMF Activation of the Nrf2 Pathway Attenuate ROS Storm and Alleviate Lung Injury
Targeting Multiple Pathophysiological Axes in COPD: Nanomaterial Advances. Qianyue Zhang, et al. Int J Nanomedicine. 2025;20(NA). PMC12497656, F1

Mechanisms of DMF Activation of the Nrf2 Pathway Attenuate ROS Storm and Alleviate Lung Injury. DMF-loaded nanoparticles are delivered to the lungs via aerosol inhalation, enabling targeted release of DMF in pulmonary tissues. DMF binds to Keap1, disrupting the Keap1–nuclear factor erythroid 2-related factor 2 (Nrf2) complex and facilitating Nrf2 nuclear translocation. Nuclear Nrf2 activates the transcription of downstream antioxidant genes, including HO-1 and NQO1, thereby reducing ROS levels and RNS levels and mitigating mitochondrial oxidative damage. Created in BioRender. Qianyue, Z. (2025) https://BioRender.com/rvyw3io

Automatic matches of the figure's words to Homo sapiens gene names (unchecked): HMOX1, NQO1, FAM20C, TNF, CXCL8, ATP8A2, WDTC1, KEAP1, GABPA, NFE2L2
